Organism: Mus musculus

Components:
Trappc8 (UniProt A0A286YCX6)
Trappc11 (Trafficking protein particle complex subunit 11, UniProt B2RXC1)
Trappc3 (Trafficking protein particle complex subunit 3, UniProt O55013)
Trappc1 (Trafficking protein particle complex subunit 1, UniProt Q5NCF2)
Trappc6a (Trafficking protein particle complex subunit 6A, UniProt Q78XR0)
Trappc12 (Trafficking protein particle complex subunit 12, UniProt Q8K2L8)
Trappc5 (Trafficking protein particle complex subunit 5, UniProt Q9CQA1)
Trappc2 (Trafficking protein particle complex subunit 2, UniProt Q9CQP2)
Trappc4 (Trafficking protein particle complex subunit 4, UniProt Q9ES56)
Trappc2l (Trafficking protein particle complex subunit 2-like protein, UniProt Q9JME7)

Evidence: biological system reconstruction evidence based on inference from background scientific knowledge used in manual assertion (ECO:0005547)
References: PMID 24917561, PMID 27066478

Complex: TRAPP III complex
Complex Portal accession: CPX-4766
Also called: Transport protein particle III complex; TRAPP-III complex

Multimeric vesicle tethering complex involved in vesicle transport between endoplasmic reticulum and Golgi compartments and in the regulation of COPII vesicle coating. Acts as guanine exchange factors towards RAB1 (P62821) and RabE/Rab11 (P62492).

Properties: Evolutionary conserved complex and originally described in yeast, where three TRAPP complexes are known to exist: TRAPPI(CPX-1940), TRAPPII (CPX-1939) and TRAPPIII(CPX-1383). In mammals only TRAPPII (CPX-4764) and TRAPPIII exist, they share a common core subcomplex (also called TRAPPI) formed by TRAPPC1, TRAPPC2, TRAPPC2L, TRAPPC3, TRAPPC4 and TRAPPC5.

Gene Ontology: TRAPPIII protein complex (GO:1990072); endoplasmic reticulum to Golgi vesicle-mediated transport (GO:0006888); vesicle tethering (GO:0099022); cytoplasm (GO:0005737); COPII vesicle coating (GO:0048208); guanyl-nucleotide exchange factor activity (GO:0005085)